An enzyme

[Reaction]
FAD + H2O = AMP + FMN

[Reactions in KEGG]
FAD + H2O <=> AMP + FMN (R00160)

[Substrates]
FAD; H2O

[Products]
AMP; FMN

[Pathways]
Riboflavin metabolism (map00740)
Metabolic pathways (map01100)

The enzyme described above: FAD diphosphatase
EC 3.6.1.18
Class: Hydrolases > Acting on acid anhydrides > In phosphorus-containing anhydrides
Systematic name: FAD nucleotidohydrolase
Also called: FAD pyrophosphatase; riboflavin adenine dinucleotide pyrophosphatase; flavin adenine dinucleotide pyrophosphatase; riboflavine adenine dinucleotide pyrophosphatase; flavine adenine dinucleotide pyrophosphatase

[Comment]
The plant enzyme also hydrolyses NAD+ and NADH; the animal enzyme hydrolyses NAD+ and CoA at about half of the rate of hydrolysis of FAD. May be identical with EC 3.6.1.9 nucleotide diphosphatase.

[Orthologs]
ADP-ribose/FAD diphosphatase (NUDT23, K18453): Arabidopsis NUDX23

[History]
EC 3.6.1.18 created 1972

[References]
Ravindranath SD and Rao NA. Nucleotidases in plants. 3. Effect of metabolites on the enzyme hydrolyzing flavine adenine dinucleotide (FAD) from Phaseolus radiatus. Arch Biochem Biophys 133:54-9 (1969) PMID:5810832
Shin HJ and Mego JL. A rat liver lysosomal membrane flavin-adenine dinucleotide phosphohydrolase: purification and characterization. Arch Biochem Biophys 267:95-103 (1988) PMID:2848456
